MNXR178977: TRANS-RXNAVI-26732.ce.brachyexp.CPD-9056_CPD-9056

Reaction: L-sorbosone 2,6-lactone (MNXM12066) [side 1] + H(+) (MNXM1) [side 1] + ADP (MNXM40333) [side 1] + phosphate (MNXM9) [side 1] = L-sorbosone 2,6-lactone (MNXM12066) [side 2] + ATP (MNXM3) [side 1] + H2O (WATER) [side 1]
Mass and charge balanced. Transport between compartments.

The same reaction in each source database:
- ModelSEED rxn29757 (TRANS-RXNAVI-26732.ce.brachyexp.CPD-9056_CPD-9056): H2O [inside] + ATP [inside] + L-sorbosone 2,6-lactone [outside] = ADP [inside] + Phosphate [inside] + H+ [inside] + L-sorbosone 2,6-lactone [inside]
